6-chloro-2-hydroxy-4-carboxymuconate-6-semialdehyde (cpd22896) in ModelSEED biochemistry

formula C7H3ClO6, charge -2, mass 220.0; SMILES O=C(Cl)/C=C(\C=C(/O)C(=O)[O-])C(=O)[O-]; InChIKey RCOPGPSOOZZYBB-NAOWAUKJSA-L

MetaCyc CPD-11223

Formed in:
- O2 + 5-chloro-3,4-dihydroxybenzoate => H+ + 6-chloro-2-hydroxy-4-carboxymuconate-6-semialdehyde (rxn20899, EC 1.13.11.8)
Consumed in:
- 6-chloro-2-hydroxy-4-carboxymuconate-6-semialdehyde <=> H+ + Cl- + 2-Pyrone-4,6-dicarboxylate (rxn20900)